RHEA:25168: 6-hydroxyhexan-6-olide = 6-oxohexanoate + H(+)

Participants:
- 6-hydroxyhexan-6-olide [6-hydroxyhexano-6-lactone]: CHEBI:17075; formula C6H10O3, charge 0; SMILES O=C1CCCCC(O)O1
- 6-oxohexanoate: CHEBI:18322; formula C6H9O3, charge -1; SMILES O=CCCCCC(=O)[O-]
- H(+) [hydron]: CHEBI:15378; formula H, charge 1; SMILES [H+]
Reaction SMILES (left to right): O=C1CCCCC(O)O1>>O=CCCCCC(=O)[O-].[H+]
Status: approved, chemically balanced.
Cross-references: MetaCyc RXN-14101; KEGG R05098
Comment: RHEA:25168 part of RHEA:33283. This reaction can occur spontaneously.

Literature: PMID:856571
